Compound: 3,5-Diiodo-4-hydroxyphenylpyruvate
KEGG compound C01244
Also called: 3-(3,5-Diiodo-4-hydroxyphenyl)pyruvate

## Properties
Formula: C9H6I2O4
Exact mass: 431.8356
Mol weight: 431.95

## Reactions
3,5-Diiodo-L-tyrosine + 2-Oxoglutarate <=> 3,5-Diiodo-4-hydroxyphenylpyruvate + L-Glutamate (R03207, EC 2.6.1.24)
3-(3,5-Diiodo-4-hydroxyphenyl)lactate + NAD+ <=> 3,5-Diiodo-4-hydroxyphenylpyruvate + NADH + H+ (R03431, EC 1.1.1.37)

## Cross-references
PubChem: 4465
ChEBI: 17131
J-GLOBAL: J62.842E
